Causal activity model. Organism: Homo sapiens.

1. ubiquitin protein ligase activity, enabled by TRIM65 [PMID 31310649]
   input: VCAM1 [PMID 31310649]
   occurs in: cytoplasm [PMID 34512673]
   part of: protein K48-linked ubiquitination (part of negative regulation of inflammatory response) [PMID 31310649]
   directly positively regulates (+) step 2 (VCAM1 cell adhesion mediator activity) [PMID 31310649]
2. cell adhesion mediator activity, enabled by VCAM1 [PMID 22970700]
   occurs in: plasma membrane [PMID 12878595]
   part of: inflammatory response [PMID 22970700]
   directly positively regulates (+) step 3 (RAC1 GTPase activity) [PMID 14594451]
3. GTPase activity, enabled by RAC1 [PMID 19787194]
   occurs in: plasma membrane [PMID 10036235]
   part of: inflammatory response [PMID 9572733]

Gene products: RAC1, TRIM65, VCAM1

Model: VCAM1 ubiquitination by TRIM65 leading to inflammation inhibition (Human)